MNXR159721: Methyl thioadenosine deaminase

Reaction: 5-Methylthioinosine + NH4(+) = S-methyl-5'-thioadenosine + H2O
Not balanced or not checked.

The same reaction in each source database:
- BiGG MTAD (Methyl thioadenosine deaminase): Ammonium + 5-Methylthioinosine = 5-Methylthioadenosine + H+ + H2O H2O
